Ortholog: liprin-beta
KEGG ortholog K27096
Symbol: PPFIBP

Diseases
* Neurodevelopmental disorder with microcephaly (H02461)

Functional classification
* KEGG Orthology (KO) > Brite Hierarchies > Protein families: genetic information processing > Membrane trafficking
* Membrane trafficking > Exocytosis > Small GTPases and associated proteins > Rab associated proteins

Genes in model organisms
* Homo sapiens (human): PPFIBP2, PPFIBP1
* Mus musculus (house mouse): Ppfibp2, Ppfibp1
* Drosophila melanogaster (fruit fly): Liprin-beta
* Caenorhabditis elegans (nematode): hlb-1
* Rattus norvegicus (rat): Ppfibp2, Ppfibp1
* Danio rerio (zebrafish): ppfibp2a, ppfibp1b, ppfibp1a

References
* Serra-Pages C et al. Liprins, a family of LAR transmembrane protein-tyrosine phosphatase-interacting proteins. J Biol Chem 273:15611-20 (1998) PMID:9624153
